cyclin B1*/CDC2 (CDC2_Tyr15_pho:cyclin B1*)
Signalling relations curated in SPIKE. Organism: Homo sapiens.
Generated from Curie s770. Matched to complex s745 CDC2_Tyr15_pho:cyclin B1*. Matched to complex s743 CDC2_Thr14_pho:cyclin B1*. Matched to complex s746 CDC2:cyclin B1*. Matched to complex s748 CDC2_Thr161_pho:cyclin B1*. Matched to complex s769 CDC2_Tyr15_pho_Thr14_pho:cyclin B1*. Matched to complex s767 CDC2:cyclin B1*. Matched to complex s744 CDC2_Tyr15_pho_Thr14_pho:cyclin B1*. Matched to complex s768 CDC2_Thr14_pho:cyclin B1*. Matched to complex s767 CDC2:cyclin B1*. Matched to complex s744 CDC2_Tyr15_pho_Thr14_pho:cyclin B1*. Matched to complex s768 CDC2_Thr14_pho:cyclin B1*. Matched to complex s767 CDC2:cyclin B1*. Matched to complex s744 CDC2_Tyr15_pho_Thr14_pho:cyclin B1*. Matched to complex s768 CDC2_Thr14_pho:cyclin B1*. Matched to complex s769 CDC2_Tyr15_pho_Thr14_pho:cyclin B1*

- Complex with members: CCNB1, CDK1
- Member of: Cdc20:phospho-APC/C:Cyclin B:Cdc2 complex (complex)
- Upstream: PKMYT1 activates (+) cyclin B1*/CDC2, acting on CCNB1. Phosphorylation only when CDC2 is bound to the cyclin D.PMID: 10373560PMID: 9001210PMID: 12814430 Generated from Curie catalysis re238_c_s485 and reaction () [Liu 1997, PMID 9001210] [Liu 1999, PMID 10373560] [Calzone 2008, PMID 18319725]
- Upstream: WEE1 activates (+) cyclin B1*/CDC2 by phosphorylation, acting on CCNB1. Wee1, a nuclear kinase, phosphorylates cyclin B1:Cdc2  on tyrosine 15 inactivating the complex.Generated from Reactome catalysis kinase_activity_of_Wee1__nucleoplasm_ and reaction Wee1- mediated phosphorylation of Cyclin B1:phospho-Cdc2 complexes(Wee1__mediated_phosphorylation_of_Cyclin_B1_phospho_Cdc2_complexes) [Parker 1992, PMID 1384126]
- Upstream: CDC25C activates (+) cyclin B1*/CDC2 by dephosphorylation, acting on CCNB1. Dephosphorylation of CDC2 induces its activation.PMID: 10373560PMID: 8348613PMID: 12814430 Generated from Curie catalysis re241_c_s800 and reaction () [Calzone 2008, PMID 18319725] [Heald 1993, PMID 8348613]
- Upstream: CAK activates (+) cyclin B1*/CDC2, acting on CCNB1. CDK activity stimulated by its CAK-complex phosphorylation. PMID: 12459251 PMID: 12814430 (ref REACTOME) PMID: 7799941 Generated from Curie catalysis re216_c_s749 and reaction () [Calzone 2008, PMID 18319725]
- Downstream: cyclin B1*/CDC2 activates (+) CDC25A by phosphorylation [Gutierrez 2006, PMID 16647857]
- Downstream: cyclin B1*/CDC2 activates (+) CDH1. PMID: 10548110 ref REACTOME PMID: 11598127 (CycB phosphorylates CDH1) Generated from Curie catalysis re258_c_s748 and reaction (re258) [Lukas 1999, PMID 10548110] [Calzone 2008, PMID 18319725]
- Downstream: cyclin B1*/CDC2 activates (+) CDC20. PMID: 15840442 Generated from Curie catalysis re255_c_s748 and reaction () [Calzone 2008, PMID 18319725]